Proposed model for transcriptional regulatory mechanism of canonical Wnt/Beta-catenin/Tcf4 signaling pathway by Smad2 and Smad4
Smad2 functions as a co-activator of canonical Wnt/β-catenin signaling pathway independent of Smad4 through histone acetyltransferase activity of p300. Morihisa Hirota, et al. Cell Signal. ;20(9):1632-1641. PMC2578836, F7

A proposed model for transcriptional regulatory mechanism of canonical Wnt/β-catenin/Tcf4 signaling pathway by Smad2 and Smad4.
